Ortholog: filamin-binding LIM protein 1
KEGG ortholog K24416
Symbol: FBLIM1, FBLP1

Functional classification
* KEGG Orthology (KO) > Brite Hierarchies > Protein families: signaling and cellular processes > Domain-containing proteins not elsewhere classified
* Domain-containing proteins not elsewhere classified > LIM domain-containing proteins > Other lim domain-containing proteins

Genes in model organisms
* Homo sapiens (human): FBLIM1
* Mus musculus (house mouse): Fblim1
* Rattus norvegicus (rat): Fblim1
* Danio rerio (zebrafish): fblim1

Cross-references
* GO: 0031005

References
* Tu Y et al. Migfilin and Mig-2 link focal adhesions to filamin and the actin cytoskeleton and function in cell shape modulation. Cell 113:37-47 (2003) PMID:12679033
